Spermidine biosynthesis in Bacillus cytotoxicus (strain DSM 22905 / CIP 110041 / 391-98 / NVH 391-98)

Class: Amine and polyamine biosynthesis

Sub-pathway: spermidine from putrescine
Step 1 of 1: Polyamine aminopropyltransferase, gene speE (Bcer98_3884), UniProt A7GVB2, EC 2.5.1.16
  S-adenosyl 3-(methylsulfanyl)propylamine + putrescine = S-methyl-5'-thioadenosine + spermidine + H(+) [RHEA:12721]
  Location: Cytoplasm
  Evidence for the pathway: by sequence model
